Removal of the Flap Intermediate
Signed pathway graph from Reactome. Organism: Homo sapiens.

- FEN1 activates or gives rise to (+) Processive complex:nicked DNA from adjacent Okazaki fragments
- DNA2 is released or formed from Processive complex:Okazaki fragment:Flap:RPA heterotrimer:dna2
- Processive complex:Okazaki fragment:Flap:RPA heterotrimer:dna2 is a complex of Processive complex:Okazaki fragment:Flap:RPA heterotrimer, DNA2
- GMP is released or formed from Processive complex:Okazaki fragment:Flap:RPA heterotrimer:dna2
- Processive complex:Okazaki fragments:Remaining Flap is a complex of Processive complex:Okazaki fragment:Flap:RPA heterotrimer:dna2
- Processive complex:Okazaki fragments:Remaining Flap activates or gives rise to (+) Processive complex:nicked DNA from adjacent Okazaki fragments
- RPA heterotrimer is a complex of Processive complex:Okazaki fragment:Flap:RPA heterotrimer:dna2
- Processive complex:Okazaki fragment:Flap:RPA heterotrimer is a complex of RPA heterotrimer, Processive complex:Okazaki fragment:Flap
- CMP is released or formed from Processive complex:Okazaki fragment:Flap:RPA heterotrimer:dna2
- AMP is released or formed from Processive complex:Okazaki fragment:Flap:RPA heterotrimer:dna2
- UMP is released or formed from Processive complex:Okazaki fragment:Flap:RPA heterotrimer:dna2

Genes (2): DNA2, FEN1